Curated chemical-gene interactions, Comparative Toxicogenomics Database
Organism: Oryctolagus cuniculus

Interactions in context:
- ST1A8 protein results in increased sulfation of the compound (PMID 11181495)

Compound: Minoxidil (MeSH D008914)
